Notch, Wnt, and SHH signaling pathways
Redox Regulation of Multidrug Resistance in Cancer Chemotherapy: Molecular Mechanisms and Therapeutic Opportunities. Macus Tien Kuo. Antioxid Redox Signal. 2009 Jan;11(1):99-133. PMC2577715, F15

The Notch, Wnt, and SHH signaling pathways. (A) Notch pathway: Ligands (Delta or Jagged) binding to the receptor trigger proteolytic cleavage by γ-secretase, resulting in release of intracellular domain of the receptor (NICO), which subsequently forms a complex with the transcription factor CSL and cofactor Mastermind-like (MAML) family to activate target-gene expression. (B) Wnt pathway: In the absence of Wnt ligand, β-catenin is complexed with a group of proteins, including adenomatous polyposis coli (APC) and Axin, where it is phosphorylated by casein-kinase 1a (CK1a) and glycogen synthase kinase 3β (GSK3β). On activation by the binding of Wnt ligand to the Frizzled and lipoprotein-related protein (LRP) receptors, Frizzled then binds to disheveled (Dsh), resulting in LRP phosphorylation, and Axin is translocated to the cell membrane. β-Catenin is accumulated and translocated to the nucleus and interacts with the T-cell factor (TCF) transcription factor (adapted from ref. ). (C) SHH pathway: the receptor of SHH is the tumor-suppressor gene product, PTCH, which represses the activation of smoothened (Smo). Binding of SHH releases this repressive effect on Smo by PTCH, activating glioblastoma transcription factor (Gli1, 2, or 3 family), which than activates the transcription of target genes.

Candidate Homo sapiens genes, from OCR of the figure and alias matching: SHH, SMO, CTNNB1, APC, GLI2, GLI3, GLI1
